DIO3OS (Homo sapiens): relations recorded in Comparative Toxicogenomics Database
This database curates links between chemicals and genes. Its gene-to-gene pairs are inferred by rule, often only because both genes are linked to the same chemical, so the cited papers may not show a direct effect.

DIO3OS has its expression controlled by NOG [PMID 27188386].
DIO3OS is affected by N,N-diethyl-m-toluamide [PMID 28991164]; aflatoxin B1 [PMID 21641981]; benzo[a]pyrene [PMID 27901495]; dorsomorphin [PMID 27188386]; fipronil [PMID 28991164]; formaldehyde [PMID 27905399]; lead diacetate [PMID 27562236]; p-chloromercuribenzoic acid [PMID 26272509, 27188386]; propofol [PMID 35238236].